Organism: Salmonella newport (strain SL254)

Sub-pathway: D-fructose 6-phosphate from N-acetylneuraminate
Step 1 of 5: N-acetylneuraminate lyase, gene nanA (SNSL254_A3602), UniProt B4T750, EC 4.1.3.3
  aceneuramate = aldehydo-N-acetyl-D-mannosamine + pyruvate [RHEA:23296]
  Location: Cytoplasm
  Evidence for the pathway: by sequence model
Step 2 of 5: N-acetylmannosamine kinase, gene nanK (SNSL254_A3599), UniProt B4T747, EC 2.7.1.60
  an N-acyl-D-mannosamine + ATP = an N-acyl-D-mannosamine 6-phosphate + ADP + H(+) [RHEA:23832]
  Function: Catalyzes the phosphorylation of N-acetylmannosamine (ManNAc) to ManNAc-6-P.
  Evidence for the pathway: by sequence model
Step 5 of 5: Glucosamine-6-phosphate deaminase, gene nagB (SNSL254_A0743), UniProt B4SYN7, EC 3.5.99.6
  alpha-D-glucosamine 6-phosphate + H2O = beta-D-fructose 6-phosphate + NH4(+) [RHEA:12172]
  Regulation: Allosterically activated by N-acetylglucosamine 6-phosphate (GlcNAc6P).
  Function: Catalyzes the reversible isomerization-deamination of glucosamine 6-phosphate (GlcN6P) to form fructose 6-phosphate (Fru6P) and ammonium ion.
  Evidence for the pathway: by sequence model

Pathway: N-acetylneuraminate degradation (amino-sugar metabolism) in Salmonella newport (strain SL254).
